GNA11
Organism: Homo sapiens
Protein name: Guanine nucleotide-binding protein subunit alpha-11

Ligands in cell-cell communication lists:
- EDNRA (Endothelin-1 receptor): listed by Cellinker (via LIANA)
- EDNRB (Endothelin receptor type B): listed by Cellinker (via LIANA)